CHRD: innate immunity interactions
Curated in InnateDB. Organism: Homo sapiens.

CHRD interacts with SMAD3 (physical association). coimmunoprecipitation, epithelial cell, embryonic kidney cell line, PMID 21988832; affinity chromatography technology, PMID 21988832